# Kolaflavanone
KEGG compound C09761

[Properties]
Formula: C31H24O12
Exact mass: 588.1268
Mol weight: 588.51

[Classification]
Lipids > PK  Polyketides > PK12 Flavonoids > PK1204 Biflavonoids and polyflavonoids
Phytochemical compounds > Flavonoids > Complex flavonoids > Biflavonoids and polyflavonoids

[Cross-references]
CAS: 68705-66-8
PubChem: 11949
LIPIDMAPS: LMPK12040002
KNApSAcK: C00000976
NIKKAJI: J602.968J
